MNXR168807: reaction in the MetaNetX namespace

Reaction: reduced [NADPH--hemoprotein reductase] (MNXM1090405) + 4beta-hydroxycholesterol (MNXM37756) + O2 (MNXM735438) = oxidized [NADPH--hemoprotein reductase] (MNXM1090406) + 4beta,7alpha-dihydroxycholesterol (MNXM146975) + H2O (WATER)
Not balanced or not checked.
Compounds:
- reduced [NADPH--hemoprotein reductase] (MNXM1090405; rheaG:11964)
- 4beta-hydroxycholesterol (MNXM37756; chebi:85778), C27H46O2, charge 0, SMILES CC(C)CCC[C@@H](C)[C@H]1CC[C@H]2[C@@H]3CC=C4[C@@H](O)[C@@H](O)CC[C@]4(C)[C@H]3CC[C@]12C
- O2 (MNXM735438; chebi:15379), O2, charge 0, SMILES O=O
- oxidized [NADPH--hemoprotein reductase] (MNXM1090406; rheaG:11965)
- 4beta,7alpha-dihydroxycholesterol (MNXM146975; chebi:85779), C27H46O3, charge 0, SMILES CC(C)CCC[C@@H](C)[C@H]1CC[C@H]2[C@@H]3[C@H](O)C=C4[C@@H](O)[C@@H](O)CC[C@]4(C)[C@H]3CC[C@]12C
- H2O (WATER; mnx:WATER), H2O, charge 0, SMILES [H]O[H]

The same reaction in each source database:
- Rhea 46120: 4beta-hydroxycholesterol + reduced [NADPH--hemoprotein reductase] + O2 = 4beta,7alpha-dihydroxycholesterol + oxidized [NADPH--hemoprotein reductase] + H2O + H(+)
